Pathway figure: Transcriptomes That Confer to Plant Defense against Powdery Mildew Disease in Lagerstroemia indica
Paper: Transcriptomes That Confer to Plant Defense against Powdery Mildew Disease in Lagerstroemia indica . Xinwang Wang, et al. Int J Genomics. 2015;2015:528395. PMC4515301, Figure 5

Caption: Genes encoding enzyme commission (ECs) in flavonoid biosynthesis pathway were upregulated (red) in the transcriptome of resistant crape myrtle genotype (“Natchez,” NAT) compared to susceptible crape myrtle genotype (“Carolina Beauty,” CAB) transcriptome.
